ModelSEED biochemistry: compounds

1-octadecanoyl-2-(5Z,8Z,11Z,14Z)-eicosatetraenoyl-3-(9Z)-octadecenoyl-sn-glycerol (cpd40628): formula C59H104O6, charge 0; SMILES CCCCC/C=C\C/C=C\C/C=C\C/C=C\CCCC(=O)O[C@@H](COC(=O)CCCCCCC/C=C\CCCCCCCC)COC(=O)CCCCCCCCCCCCCCCCC; InChIKey XUUHPWSOYFOVQP-HRUNZMBRSA-N; synonyms (2R)-1-[(9Z)-octadec-9-enoyloxy]-3-(stearoyloxy)propan-2-yl (5Z,8Z,11Z,14Z)-icosa-5,8,11,14-tetraenoate; (2R)-3-(octadecanoyloxy)-1-[(9Z)-octadec-9-enoyloxy]propan-2-yl (5Z,8Z,11Z,14Z)-icosa-5,8,11,14-tetraenoate; 1-octadecanoyl-2-(5Z,8Z,11Z,14Z)-icosatetraenoyl-3-(9Z)-octadecenoyl-sn-glycerol; TAG(18:0/20:4/18:1); TAG(56:5); TG(18:0/20:4(5Z,8Z,11Z,14Z)/18:1(9Z)); TG(18:0/20:4(omega-6)/18:1(omega-9)); TG(18:0/20:4/18:1); ChEBI 75729; reaction: Oleoyl-CoA + 1-octadecanoyl-2-(5Z,8Z,11Z,14Z-eicosatetraenoyl)-sn-glycerol <=> CoA + 1-octadecanoyl-2-(5Z,8Z,11Z,14Z)-eicosatetraenoyl-3-(9Z)-octadecenoyl-sn-glycerol (rxn50791)
1,3-di-(9Z)-hexadecenoylglycerol (cpd40636): formula C35H64O5, charge 0; SMILES CCCCCC/C=C\CCCCCCCC(=O)OCC(O)COC(=O)CCCCCCC/C=C\CCCCCC; InChIKey UUCZIVACHUFMPO-VMNXYWKNSA-N; synonyms 1,3-dipalmitolein; 2-hydroxypropane-1,3-diyl (9Z,9'Z)bis-hexadec-9-enoate; DG[16:1(omega-9)/0:0/16:1(omega-9)]; glyceryl 1,3-dipalmitolate; ChEBI 75849; reaction: H2O + 1,2,3-tri-(9Z)-hexadecenoylglycerol => H+ + Palmitoleic acid + 1,3-di-(9Z)-hexadecenoylglycerol (rxn50802)
1,3-di-(9Z,12Z)-octadecadienoylglycerol (cpd40637): formula C39H68O5, charge 0; SMILES CCCCC/C=C\C/C=C\CCCCCCCC(=O)OCC(O)COC(=O)CCCCCCC/C=C\C/C=C\CCCCC; InChIKey LYPGMYIQHDZFFD-MAZCIEHSSA-N; synonyms 1,3-Dilinolein; 1,3-Glyceryl dilinoleate; 2-hydroxypropane-1,3-diyl (9Z,12Z,9'Z,12'Z)bis-octadeca-9,12-dienoate; DG[18:2(omega-6)/0:0/18:2(omega-6)]; Glyceryl 1,3-dilinoleate; ChEBI 75850; reaction: H2O + 1,2,3-tri-(9Z,12Z)-octadecadienoylglycerol => H+ + Linoleate + 1,3-di-(9Z,12Z)-octadecadienoylglycerol (rxn50804)
1,3-di-(9Z,12Z,15Z)-octadecatrienoylglycerol (cpd40638): formula C39H64O5, charge 0; SMILES CC/C=C\C/C=C\C/C=C\CCCCCCCC(=O)OCC(O)COC(=O)CCCCCCC/C=C\C/C=C\C/C=C\CC; InChIKey NSOPGAYUGBZWHL-YTWBPVBXSA-N; synonyms 1.3-dilinolenin; 2-hydroxypropane-1,3-diyl (9Z,12Z,15Z,9'Z,12'Z,15'Z)bis-octadeca-9,12,15-trienoate; DG[18:3(omega-3)/0:0/18:3(omega-3)]; glyceryl 1,3-dilinoleneate; ChEBI 75852; reaction: H2O + 1,2,3-tri-(9Z,12Z,15Z)-octadecatrienoylglycerol => H+ + Linolenate + 1,3-di-(9Z,12Z,15Z)-octadecatrienoylglycerol (rxn50806)
2,3-di-(9Z)-hexadecenoyl-sn-glycerol (cpd40639): formula C35H64O5, charge 0; SMILES CCCCCC/C=C\CCCCCCCC(=O)OC[C@@H](CO)OC(=O)CCCCCCC/C=C\CCCCCC; InChIKey HSQHRRHRYJNSOC-BFEVMTRQSA-N; synonyms (2R)-3-hydroxypropane-1,2-diyl (9Z,9'Z)bis-hexadec-9-enoate; DG[0:0/16:1(omega-7)/16:1(omega-7)]; ChEBI 75853; reaction: H2O + 1,2,3-tri-(9Z)-hexadecenoylglycerol => H+ + Palmitoleic acid + 2,3-di-(9Z)-hexadecenoyl-sn-glycerol (rxn50803)
2,3-di-(9Z,12Z)-octadecadienoyl-sn-glycerol (cpd40640): formula C39H68O5, charge 0; SMILES CCCCC/C=C\C/C=C\CCCCCCCC(=O)OC[C@@H](CO)OC(=O)CCCCCCC/C=C\C/C=C\CCCCC; InChIKey MQGBAQLIFKSMEM-UCEXZFFASA-N; synonyms (2R)-3-hydroxypropane-1,2-diyl (9Z,12Z,9'Z,12'Z)bis-octadeca-9,12-dienoate; DG[0:0/18:2(omega-6)/18:2(omega-6)]; ChEBI 75854; reaction: H2O + 1,2,3-tri-(9Z,12Z)-octadecadienoylglycerol => H+ + Linoleate + 2,3-di-(9Z,12Z)-octadecadienoyl-sn-glycerol (rxn50805)
2,3-di-(9Z,12Z,15Z)-octadecatrienoyl-sn-glycerol (cpd40641): formula C39H64O5, charge 0; SMILES CC/C=C\C/C=C\C/C=C\CCCCCCCC(=O)OC[C@@H](CO)OC(=O)CCCCCCC/C=C\C/C=C\C/C=C\CC; InChIKey RAPBJBKXYYMYAY-DHPXGRBXSA-N; synonyms (2R)-3-hydroxypropane-1,2-diyl (9Z,12Z,15Z,9'Z,12'Z,15'Z)bis-octadeca-9,12,15-trienoate; DG[0:0/18:3(omega-3)/18:3(omega-3)]; ChEBI 75855; reaction: H2O + 1,2,3-tri-(9Z,12Z,15Z)-octadecatrienoylglycerol => H+ + Linolenate + 2,3-di-(9Z,12Z,15Z)-octadecatrienoyl-sn-glycerol (rxn50807)
2-hexadecanoyl-3-(9Z)-octadecenoyl-sn-glycerol (cpd40644): formula C37H70O5, charge 0; SMILES CCCCCCCC/C=C\CCCCCCCC(=O)OC[C@@H](CO)OC(=O)CCCCCCCCCCCCCCC; InChIKey DOZKMFVMCATMEH-QEJMHMKOSA-N; synonyms (2R)-3-hydroxy-2-(hexadecanoyloxy)propyl (9Z)-octadec-9-enoate; (2R)-3-hydroxy-2-(palmitoyloxy)propyl (9Z)-octadec-9-enoate; DG[0:0/16:0/18:1(omega-9)]; ChEBI 75870; reaction: H2O + 1,3-di-(9Z)-octadecenoyl-2-hexadecanoylglycerol => H+ + Oleate + 2-hexadecanoyl-3-(9Z)-octadecenoyl-sn-glycerol (rxn50811)
1-O-alkyl-2-acetylglycerol (cpd40645): formula C5H9O4R, charge 0; SMILES *OCC(CO)OC(C)=O; synonyms 2-acetyl-1-alkylglycerol; AcMAGE; ChEBI 75882; reaction: a 1,2-diacyl-sn-glycero-3-phosphocholine + 1-O-alkyl-2-acetylglycerol <=> 1-O-alkyl-2-acetyl-3-acylglycerol + a monoacyl-sn-glycero-3-phosphocholine (rxn51926)
2-O-(5Z,8Z,11Z,14Z)-eicosatetraenylglycerol (cpd40646): formula C23H40O3, charge 0; SMILES CCCCC/C=C\C/C=C\C/C=C\C/C=C\CCCCOC(CO)CO; InChIKey CUJUUWXZAQHCNC-DOFZRALJSA-N; synonyms (5Z,8Z,11Z,14Z)-icosatetraenyl-2-glyceryl ether; 2-(5Z,8Z,11Z,14Z-eicosatetraenyl)-sn-glycerol; 2-AG ether; 2-[(5Z,8Z,11Z,14Z)-icosa-5,8,11,14-tetraen-1-yloxy]propane-1,3-diol; 2-arachidonoyl glyceryl ether; 2-arachidonyl glycerol ether; 5Z,8Z,11Z,14Z-eicosatetraen-2-glyceryl ether; noladin ether; MetaCyc CPD-22217; ChEBI 75913; reaction: H2O + 1-(9Z-octadecenoyl)-2-O-(5Z,8Z,11Z,14Z-eicosatetraenyl)-sn-glycerol => H+ + Oleate + 2-O-(5Z,8Z,11Z,14Z)-eicosatetraenylglycerol (rxn50828)
1-(9Z-octadecenoyl)-2-O-(5Z,8Z,11Z,14Z-eicosatetraenyl)-sn-glycerol (cpd40647): formula C41H72O4, charge 0; SMILES CCCCC/C=C\C/C=C\C/C=C\C/C=C\CCCCO[C@@H](CO)COC(=O)CCCCCCC/C=C\CCCCCCCC; InChIKey QESYQJQDGVGRIA-QUJQOUSVSA-N; synonyms (2S)-3-hydroxy-2-[(5Z,8Z,11Z,14Z)-icosa-5,8,11,14-tetraen-1-yloxy]propyl (9Z)-octadec-9-enoate; 1-(9Z)-octadecenoyl -2-O-(5Z,8Z,11Z,14Z)-icosatetraenyl-sn-glycerol; 1-oleoyl-2-arachidonyl-sn-glyceryl ether; ChEBI 75914; reaction: H2O + 1-(9Z-octadecenoyl)-2-O-(5Z,8Z,11Z,14Z-eicosatetraenyl)-sn-glycerol => H+ + Oleate + 2-O-(5Z,8Z,11Z,14Z)-eicosatetraenylglycerol (rxn50828)
octadecanoate ester (cpd40648): formula C18H35O2R, charge 0; SMILES *OC(=O)CCCCCCCCCCCCCCCCC; synonyms alkyl octadecanoate; octadecanoic acid ester; stearate ester; stearic acid ester; ChEBI 75925; reaction: H2O + octadecanoate ester <=> Alcohol + H+ + ocdca (rxn52461)
26-desgluco-avenacoside A (cpd40649): formula C45H72O18, charge 0; SMILES C[C@@H]1O[C@@H](O[C@H]2[C@H](O[C@H]3CC[C@@]4(C)C(=CC[C@H]5[C@@H]6C[C@@H]7O[C@]8(CC[C@@](C)(CO)O8)[C@@H](C)[C@@H]7[C@@]6(C)CC[C@@H]54)C3)O[C@H](CO)[C@@H](O[C@@H]3O[C@H](CO)[C@@H](O)[C@H](O)[C@H]3O)[C@@H]2O)[C@H](O)[C@H](O)[C@H]1O; InChIKey YLBOORQIYJNJAH-NHAVPJQQSA-N; synonyms (3beta,22S,25S)-26-hydroxy-22,25-epoxyfurost-5-en-3-yl 6-deoxy-alpha-L-mannopyranosyl-(1->2)-[beta-D-glucopyranosyl-(1->4)]-beta-D-glucopyranoside; ChEBI 75932; reaction: H2O + Avenacoside A <=> D-Glucose + 26-desgluco-avenacoside A (rxn48757)
(R)-2-hydroxytetracosanoate (cpd40650): formula C24H47O3, charge -1; SMILES CCCCCCCCCCCCCCCCCCCCCC[C@@H](O)C(=O)[O-]; InChIKey MSUOLNSQHLHDAS-HSZRJFAPSA-M; synonyms (2R)-2-hydroxytetracosanoate; (R)-2-OH-24:0; ChEBI 75935; reaction: O2 + 2 H+ + tetracosanoate + 2 Fe(II)-[cytochrome b5] <=> H2O + (R)-2-hydroxytetracosanoate + 2 Fe(III)-[cytochrome b5] (rxn50832)
1'-[1,2-diacyl-sn-glycero-3-phospho],3'-[1-acyl,2-octanoyl-sn-glycero-3-phospho]-glycerol (cpd40657): formula C20H31O17P2R3, charge -2; SMILES *C(=O)OC[C@H](COP(=O)([O-])OCC(O)COP(=O)([O-])OC[C@@H](COC(*)=O)OC(=O)CCCCCCC)OC(*)=O; synonyms 2'-octanoylcardiolipin(2-); octanoylcardiolipin(2-); ChEBI 75990; reaction: Octanoyl-CoA + 1'-[1,2-diacyl-sn-glycero-3-phospho],3'-[1-acyl-sn-glycero-3-phospho]-glycerol <=> CoA + 1'-[1,2-diacyl-sn-glycero-3-phospho],3'-[1-acyl,2-octanoyl-sn-glycero-3-phospho]-glycerol (rxn50840)
1'-[1-acyl-2-octanoyl-sn-glycero-3-phospho],3'-[1-acyl,2-hydroxy-sn-glycero-3-phospho]-glycerol (cpd40658): formula C19H32O16P2R2, charge -2; SMILES *C(=O)OC[C@@H](O)COP(=O)([O-])OCC(O)COP(=O)([O-])OC[C@@H](COC(*)=O)OC(=O)CCCCCCC; synonyms 2-octanoyl-2'-monolysocardiolipin(2-); octanoylmonolysocardiolipin(2-); ChEBI 75993; reaction: Octanoyl-CoA + 1',3'-bis-[1-acyl-sn-glycero-3-phospho]-glycerol <=> CoA + 1'-[1-acyl-2-octanoyl-sn-glycero-3-phospho],3'-[1-acyl,2-hydroxy-sn-glycero-3-phospho]-glycerol (rxn50841)
1'-[1,2-diacyl-sn-glycero-3-phospho],3'-[1-acyl,2-hexadecanoyl-sn-glycero-3-phospho]-glycerol (cpd40659): formula C28H47O17P2R3, charge -2; SMILES *C(=O)OC[C@H](COP(=O)([O-])OCC(O)COP(=O)([O-])OC[C@@H](COC(*)=O)OC(=O)CCCCCCCCCCCCCCC)OC(*)=O; synonyms 2'-hexadecanoylcardiolipin(2-); hexadecanoylcardiolipin(2-); ChEBI 75994; reaction: Palmitoyl-CoA + 1'-[1,2-diacyl-sn-glycero-3-phospho],3'-[1-acyl-sn-glycero-3-phospho]-glycerol <=> CoA + 1'-[1,2-diacyl-sn-glycero-3-phospho],3'-[1-acyl,2-hexadecanoyl-sn-glycero-3-phospho]-glycerol (rxn50842)
1'-[1,2-diacyl-sn-glycero-3-phospho],3'-[1-acyl,2-(5Z,8Z,11Z,14Z)-eicosatetraenoyl-sn-glycero-3-phospho]-glycerol (cpd40660): formula C32H47O17P2R3, charge -2; SMILES *C(=O)OC[C@H](COP(=O)([O-])OCC(O)COP(=O)([O-])OC[C@@H](COC(*)=O)OC(=O)CCC/C=C\C/C=C\C/C=C\C/C=C\CCCCC)OC(*)=O; synonyms 1'-[1,2-diacyl-sn-glycero-3-phospho],3'-[1-acyl,2-(5Z,8Z,11Z,14Z)-icosatetraenoyl-sn-glycero-3-phospho]-glycerol(2-); arachidonoylcardiolipin(2-); ChEBI 75995; reaction: Arachidonyl-CoA + 1'-[1,2-diacyl-sn-glycero-3-phospho],3'-[1-acyl-sn-glycero-3-phospho]-glycerol <=> CoA + 1'-[1,2-diacyl-sn-glycero-3-phospho],3'-[1-acyl,2-(5Z,8Z,11Z,14Z)-eicosatetraenoyl-sn-glycero-3-phospho]-glycerol (rxn50843)
1'-[1-acyl-2-(5Z,8Z,11Z,14Z)-eicosatetraenoyl-sn-glycero-3-phospho],3'-[1-acyl,2-hydroxy-sn-glycero-3-phospho]-glycerol (cpd40661): formula C31H48O16P2R2, charge -2; SMILES *C(=O)OC[C@@H](O)COP(=O)([O-])OCC(O)COP(=O)([O-])OC[C@@H](COC(*)=O)OC(=O)CCC/C=C\C/C=C\C/C=C\C/C=C\CCCCC; synonyms 1'-[1-acyl-2-(5Z,8Z,11Z,14Z)-icosatetraenoyl-sn-glycero-3-phospho],3'-[1-acyl,2-hydroxy-sn-glycero-3-phospho]-glycerol(2-); arachidonoylmonolysocardiolipin(2-); ChEBI 75996; reaction: Arachidonyl-CoA + 1',3'-bis-[1-acyl-sn-glycero-3-phospho]-glycerol <=> CoA + 1'-[1-acyl-2-(5Z,8Z,11Z,14Z)-eicosatetraenoyl-sn-glycero-3-phospho],3'-[1-acyl,2-hydroxy-sn-glycero-3-phospho]-glycerol (rxn50844)
1-O-hexadecyl-3-(9Z)-octadecenoylglycerol (cpd40665): formula C37H72O4, charge 0; SMILES CCCCCCCC/C=C\CCCCCCCC(=O)OCC(O)COCCCCCCCCCCCCCCCC; InChIKey OHCUOFSNZQBCEP-ZPHPHTNESA-N; synonyms 3-(hexadecyloxy)-2-hydroxypropyl (9Z)-octadec-9-enoate; ChEBI 76062; reaction: Chimyl alcohol + 1,2-(9Z-octadecenoyl)-sn-glycero-3-phosphocholine <=> 1-O-hexadecyl-3-(9Z)-octadecenoylglycerol + (9Z-octadecenoyl)-sn-glycero-3-phosphocholine (rxn50860)
1-O-hexadecyl-2-O-methyl-sn-glycerol (cpd40666): formula C20H42O3, charge 0; SMILES CCCCCCCCCCCCCCCCOC[C@H](CO)OC; InChIKey XAWCMDFDFNRKGK-FQEVSTJZSA-N; synonyms (2S)-3-(hexadecyloxy)-2-methoxypropan-1-ol; 1-hexadecyl-2-methyl-sn-glycerol; 1-palmityl-2-methyl-sn-glycerol; ChEBI 76063; reaction: 1,2-(9Z-octadecenoyl)-sn-glycero-3-phosphocholine + 1-O-hexadecyl-2-O-methyl-sn-glycerol <=> 1-O-hexadecyl-2-O-methyl-3-(9Z)-octadecenoyl-sn-glycerol + (9Z-octadecenoyl)-sn-glycero-3-phosphocholine (rxn50861)
1-O-hexadecyl-2-O-methyl-3-(9Z)-octadecenoyl-sn-glycerol (cpd40667): formula C38H74O4, charge 0; SMILES CCCCCCCC/C=C\CCCCCCCC(=O)OC[C@@H](COCCCCCCCCCCCCCCCC)OC; InChIKey CEVZNCTVUSCKBM-XZRWTQCASA-N; synonyms (2R)-3-(hexadecyloxy)-2-methoxypropyl (9Z)-octadec-9-enoate; 1-O-palmityl-2-O-methyl-3-O-oleoyl-sn-glycerol; ChEBI 76064; reaction: 1,2-(9Z-octadecenoyl)-sn-glycero-3-phosphocholine + 1-O-hexadecyl-2-O-methyl-sn-glycerol <=> 1-O-hexadecyl-2-O-methyl-3-(9Z)-octadecenoyl-sn-glycerol + (9Z-octadecenoyl)-sn-glycero-3-phosphocholine (rxn50861)